Reaction: ethanolamine (MNXM218) + 1,2-dihexadec-9-enoyl-sn-glycerol 3-phosphate (MNXM90510) = Phosphatidylethanolamine (dihexadec-9enoyl, n-C16:1) (MNXM739592) + H2O (WATER)
Mass and charge balanced.
Compounds:
- ethanolamine (MNXM218; chebi:57603), C2H8NO, charge 1, SMILES [NH3+]CCO
- 1,2-dihexadec-9-enoyl-sn-glycerol 3-phosphate (MNXM90510; biggM:pa161), C35H64O8P, charge -1, SMILES CCCCCCC=CCCCCCCCC(=O)OCC(COP(=O)([O-])O)OC(=O)CCCCCCCC=CCCCCCC
- Phosphatidylethanolamine (dihexadec-9enoyl, n-C16:1) (MNXM739592; biggM:pe161), C37H70NO8P, charge 0, SMILES CCCCCCC=CCCCCCCCC(=O)OCC(COP(=O)([O-])OCC[NH3+])OC(=O)CCCCCCCC=CCCCCCC
- H2O (WATER; mnx:WATER), H2O, charge 0, SMILES [H]O[H]

The same reaction in each source database:
- BiGG: Ethanolamine + H+ + 1,2-dihexadec-9-enoyl-sn-glycerol 3-phosphate = H2O H2O + Phosphatidylethanolamine (dihexadec-9enoyl, n-C16:1)

Names: Phospholipase D (16:1(9Z)/16:1(9Z)) (phosphatidylethanolamine)

Source identifiers: BiGG PLDPE_HDE_HDE_c
MetaNetX MNXR162207
